Curated chemical-gene interactions, Comparative Toxicogenomics Database
Organism: Homo sapiens

Effects on cell and tissue processes:
- Homocysteine promotes the reaction [the compound results in decreased cell population proliferation], in Neuroglia, Cell Line, Tumor (PMID 9061049)
- Methionine inhibits the reaction [the compound results in decreased cell population proliferation], in Neuroglia, Cell Line, Tumor (PMID 9061049)
- the compound results in decreased cell population proliferation, in Neuroglia, Cell Line, Tumor (PMID 9061049)

Compound: trifluoromethionine (MeSH C037646)
